MNXR139808: NAD+:glycine ADP-D-ribosyltransferase (dehydroalanine-producing)

Reaction: [Protein]-dehydroalanine (MNXM1089633) + 2 H(+) (MNXM1) + nicotinamide (MNXM216) + ADP-5-ethyl-4-methylthiazole-2-carboxylate (MNXM722955) + 3 H2O (WATER) = glycine (MNXM29) + [Protein]-L-cysteine (MNXM73306) + NAD(+) (MNXM8)
Mass and charge balanced.
Compounds:
- [Protein]-dehydroalanine (MNXM1089633; keggC:C21861), C4H4N2O2*2, charge 0, SMILES [*]NC(=O)C(=C)NC([*])=O
- H(+) (MNXM1; mnx:PROTON), H, charge 1, SMILES [H+]
- nicotinamide (MNXM216; chebi:17154), C6H6N2O, charge 0, SMILES NC(=O)C1=CC=CN=C1
- ADP-5-ethyl-4-methylthiazole-2-carboxylate (MNXM722955; chebi:139151), C17H19N6O12P2S, charge -3, SMILES CC1=C(CCOP(=O)([O-])OP(=O)([O-])OC[C@H]2O[C@@H](N3C=NC4=C3N=CN=C4N)[C@H](O)[C@@H]2O)SC(C(=O)[O-])=N1
- H2O (WATER; mnx:WATER), H2O, charge 0, SMILES [H]O[H]
- glycine (MNXM29; chebi:57305), C2H5NO2, charge 0, SMILES [NH3+]CC(=O)[O-]
- [Protein]-L-cysteine (MNXM73306; keggC:C02743), C4H6N2O2S*2, charge 0, SMILES [*]NC(=O)[C@H](CS)NC([*])=O
- NAD(+) (MNXM8; chebi:57540), C21H26N7O14P2, charge -1, SMILES NC(=O)C1=CC=C[N+]([C@@H]2O[C@H](COP(=O)([O-])OP(=O)([O-])OC[C@H]3O[C@@H](N4C=NC5=C4N=CN=C5N)[C@H](O)[C@@H]3O)[C@@H](O)[C@H]2O)=C1
EC numbers: 2.4.2.60 (cysteine-dependent adenosine diphosphate thiazole synthase)

The same reaction in each source database:
- KEGG R10685 (NAD+:glycine ADP-D-ribosyltransferase (dehydroalanine-producing)): NAD+ + Glycine + [Protein]-L-cysteine <=> ADP-5-ethyl-4-methylthiazole-2-carboxylate + Nicotinamide + [Protein]-dehydroalanine + 3 H2O
